ATP:apulose 4-phosphotransferase
KEGG reaction R12792

[Equation]
ATP + Apulose <=> ADP + Apulose 4-phosphate

[Compounds]
* ATP (C00002, C10H16N5O13P3)
* ADP (C00008, C10H15N5O10P2)
* Apulose (C22309, C5H10O5)
* Apulose 4-phosphate (C22318, C5H11O8P)

[Substrate-product pairs]
* ATP / ADP (RC00002)

[Enzymes]
* apulose kinase (EC 2.7.1.233)

[Cross-references]
* RHEA: 57023
